A lipid-related gene of Macaca mulatta (LIPID MAPS Proteome Database).

Similarity: Belongs to the annexin family.
Similarity: Contains 4 annexin repeats.
Similarity: Contains annexin repeats.
GO function: calcium ion binding (IEA); calcium-dependent phospholipid binding (IEA); phospholipase inhibitor activity (IEA)
GO process: defense response to bacterium (IEA); neutrophil degranulation (IEA); phagocytosis (IEA); positive regulation of angiogenesis (IEA); positive regulation of endothelial cell migration (IEA); positive regulation of sequence-specific DNA binding transcription factor activity (IEA)
GO component: extracellular vesicular exosome (IEA); phagocytic vesicle membrane (IEA); plasma membrane (IEA); specific granule (IEA)
Domains: Annexin; Annexin repeat, conserved site; Annexin, type III; Annexin_repeat

Together, these records describe ANXA3, annexin A3 (Macaca mulatta).